RNF168: innate immunity interactions
Curated in InnateDB. Organism: Homo sapiens.

- EGR1 interacts with RNF168 (physical association; RNF168 dna). chromatin immunoprecipitation assay, monocyte, peripheral blood, PMID 19374776